Organism: Homo sapiens

Ligands in cell-cell communication lists:
- [this receptor] (Protocadherin alpha-10): listed by CellChatDB v2; PCDH signalling; cell-cell contact; PMID 35253643, 32694982

Receptor: PCDHA10
Protein name: Protocadherin alpha-10